Ssbp2: innate immunity interactions
Curated in InnateDB. Organism: Mus musculus.

- Ssbp2 interacts with Tnfaip3 (physical association). pull down, PMID 20211142